Relations of Homo sapiens IDO1 in HumanCyc, through Pathway Commons
These relations were computed from reaction records, so a cited paper may support only one of the underlying steps.

IDO1 catalyses a step that follows the step catalysed by SLC3A2 [PMID 12766158, 18274832]; SLC7A5 [PMID 12766158, 18274832]; SLC7A8 [PMID 12766158, 18274832].
IDO1 controls consumption of D-tryptophan zwitterion [PMID 17671174].
IDO1 controls production of N-formyl-D-kynurenine [PMID 17671174].